# L-4-Hydroxyglutamate semialdehyde
KEGG compound C05938

[Properties]
* Formula: C5H9NO4
* Exact mass: 147.0532
* Mol weight: 147.13

[Reactions]
* L-1-Pyrroline-3-hydroxy-5-carboxylate + H2O <=> L-4-Hydroxyglutamate semialdehyde (R04443)
* L-erythro-4-Hydroxyglutamate + NADH + H+ <=> L-4-Hydroxyglutamate semialdehyde + NAD+ + H2O (R05051, EC 1.2.1.88)

[Pathways]
* Arginine and proline metabolism (map00330)
* Metabolic pathways (map01100)

[Cross-references]
* PubChem: 8224
* ChEBI: 27809
* J-GLOBAL: J2.760.771C
